Regulon: PrpR regulon
Species: Shewanella piezotolerans WP3
Database: RegPrecise 3
Biological process: Methylcitrate utilization
Effector: 2-methylcitrate
Regulator family: GntR/Others
Regulator locus tag: swp_2427
Regulog: PrpR - Shewanellaceae
Regulator type: Transcription factor
Regulation mode: repressor
Size: 5 genes in 1 operons
Method: comparative genomics reconstruction; positions are relative to the first gene's start codon

Regulated operons:
- prpR-prpB-prpC-acnD-prpF. Sites: TTTGTCGACAAT at -92 (score 5.5); ATTGTCGACAAT at -40 (score 5.9). Genes: prpR (swp_2427): Propionate catabolism operon transcriptional regulator of GntR family; prpB (swp_2428): Methylisocitrate lyase (EC 4.1.3.30); prpC (swp_2429): 2-methylcitrate synthase (EC 2.3.3.5); acnD (swp_2430): Aconitate hydratase, predicted 2-methylcitrate dehydratase FeS dependent (EC 4.2.1.79); prpF (swp_2431): Aconitase accessory protein PrpF.
